EC 3.1.1.50: wax-ester hydrolase (BRENDA)
Reaction: a wax ester + H2O = a long-chain alcohol + a long-chain carboxylate
Class: Hydrolases > Acting on ester bonds > Carboxylic-ester hydrolases
Synonyms: esterase, jojoba wax, wax ester hydrolase, WEH

Protein in Sinapis alba: studied in [Kalinowska 1985]
Substrates and products in Sinapis alba: butyl palmitate + H2O -> butanol + palmitate (76% of the activity with cholesteryl palmitate) [Kalinowska 1985]; cholesteryl palmitate + H2O -> cholesterol + palmitate [Kalinowska 1985]; decanyl palmitate + H2O -> decanol + palmitate (84% of the activity with cholesteryl palmitate) [Kalinowska 1985]; docosanyl palmitate + H2O -> docosanol + palmitate (69% of the activity with cholesteryl palmitate) [Kalinowska 1985]; dodecanyl palmitate + H2O -> dodecanol + palmitate (85% of the activity with cholesteryl palmitate) [Kalinowska 1985]; eicosanyl palmitate + H2O -> eicosanol + palmitate (72% of the activity with cholesteryl palmitate) [Kalinowska 1985]; ethyl palmitate + H2O -> ethanol + palmitate (69% of the activity with cholesteryl palmitate) [Kalinowska 1985]; hexadecanyl acetate + H2O -> hexadecanol + acetate (3% of the activity with hexadecanyl palmitate) [Kalinowska 1985]; hexadecanyl arachidate + H2O -> hexadecanol + arachidate (27% of the activity with hexadecanyl palmitate) [Kalinowska 1985]; hexadecanyl behenic acid ester + H2O -> hexadecanol + behenic acid (21% of the activity with hexadecanyl palmitate) [Kalinowska 1985]; hexadecanyl butyrate + H2O -> hexadecanol + butyrate (10% of the activity with hexadecanyl palmitate) [Kalinowska 1985]; hexadecanyl caprylate + H2O -> hexadecanol + caprylate (25% of the activity with hexadecanyl palmitate) [Kalinowska 1985]; hexadecanyl laurate + H2O -> hexadecanol + laurate (32% of the activity with hexadecanyl palmitate) [Kalinowska 1985]; hexadecanyl myristate + H2O -> hexadecanol + myristate (36% of the activity with hexadecanyl palmitate) [Kalinowska 1985]; hexadecanyl palmitate + H2O -> hexadecanol + palmitate [Kalinowska 1985]; hexadecanyl palmitate + H2O -> hexadecanol + palmitate (77% of the activity with cholesteryl palmitate) [Kalinowska 1985]; hexadecanyl stearate + H2O -> hexadecanol + stearate (48% of the activity with hexadecanyl palmitate) [Kalinowska 1985]; octadecanyl palmitate + H2O -> octadecanol + palmitate (72% of the activity with cholesteryl palmitate) [Kalinowska 1985]; octanyl palmitate + H2O -> octanol + palmitate (92% of the activity with cholesteryl palmitate) [Kalinowska 1985]; tetraeicosanyl palmitate + H2O -> tetraeicosanol + palmitate (61% of the activity with cholesteryl palmitate) [Kalinowska 1985]
Activators (+) in Sinapis alba: deoxycholate [Kalinowska 1985]; DTT (5 mM, 40% stimulation) [Kalinowska 1985]; Triton X-100 (stimulates) [Kalinowska 1985]
KM in Sinapis alba: 0.0045 mM for cholesteryl palmitate [Kalinowska 1985]; 0.028 mM for hexadecanyl palmitate [Kalinowska 1985]
Specific activity in Sinapis alba: 0.074 µmol/min/mg [Kalinowska 1985]
Localisation in Sinapis alba: membrane [Kalinowska 1985]
Source tissue in Sinapis alba: root (seedlings) [Kalinowska 1985]
pH optimum in Sinapis alba: 5.8-8.5 (broad optimum without definite maximum peak) [Kalinowska 1985]
pH range in Sinapis alba: 5.5-9 (activity sharply decreases below pH 5.5. and above pH 9.0) [Kalinowska 1985]

Protein in Simmondsia chinensis: studied in [Huang 1978, Moreau 1981]
Natural substrates and products in Simmondsia chinensis: the conversion of wax ester to fatty acids in jojoba involves three enzymes: wax ester hydrolase, fatty alcohol oxidase and fatty aldehyde dehydrogenase [Moreau 1981]
Substrates and products in Simmondsia chinensis: 1,3-dipalmitin + H2O -> glycerol + palmitic acid (26% of the activity with glycerol palmitate) [Huang 1978]; arachidyl-arachidate + H2O -> ? (47% of the activity with glycerol palmitate) [Huang 1978]; glycerol monolaurate + H2O -> glycerol + laurate (213% of the activity with glycerol palmitate) [Huang 1978]; glycerol myristate + H2O -> glycerol + myristate (150% of the activity with glycerol palmitate) [Huang 1978]; glycerol palmitate + H2O -> glycerol + palmitate [Huang 1978]; glycerol stearate + H2O -> glycerol + stearate (58% of the activity with glycerol palmitate) [Huang 1978]; myristyl myristate + H2O -> tetradecanol + myristate [Huang 1978]; N-methylindoxyl myristate + H2O -> ? [Huang 1978, Moreau 1981]; palmityl palmitate + H2O -> hexadecanol + palmitic acid (67% of the activity with glycerol palmitate) [Huang 1978]; stearyl-stearate + H2O -> octadecanol + stearic acid (84% of the activity with glycerol palmitate) [Huang 1978]; triolein + H2O -> glycerol + oleate (20% of the activity with glycerol palmitate) [Huang 1978]; tripalmitin + H2O -> glycerol + palmitic acid (33% of the activity with glycerol palmitate) [Huang 1978]
Inhibitors (-) in Simmondsia chinensis: PCMB (0.1 mM, 81% inhibition) [Huang 1978, Moreau 1981]
KM in Simmondsia chinensis: 0.093 mM for N-methylindoxyl myristate [Huang 1978, Moreau 1981]
Source tissue in Simmondsia chinensis: cotyledon (activity increases drastically during germination parallel to the development of the gluconeogenic process) [Huang 1978]; cotyledon [Moreau 1981]
pH optimum in Simmondsia chinensis: 8.5-9 (hydrolysis of N-methylindoxyl myristate) [Huang 1978]; 9 [Moreau 1981]
pH range in Simmondsia chinensis: 6.5-11 (pH 6.5: about 35% of maximal activity, pH 11: about 20% of maximal activity) [Huang 1978]
Thermal stability in Simmondsia chinensis: 40 °C (30 min, stable, inactivation above) [Huang 1978]; 40 °C [Moreau 1981]

Protein in Oncorhynchus mykiss: studied in [Tocher 1984, Bogevik 2008]
Substrates and products in Oncorhynchus mykiss: palmityl oleate + H2O -> hexadecanol + oleate [Tocher 1984]; palmityl oleate + H2O -> hexadecanol + oleic acid (4 h, 10°C, in presence or absence of 20 mM bile salt (taurocholate); product: reaction stop with chloroform/methanol/toluene mixture) [Bogevik 2008]
Activators (+) in Oncorhynchus mykiss: cholate (activity is dependent on the presence of primary bile salts such as cholate, taurocholate and taurochenodeoxycholate) [Tocher 1984]; taurochenodeoxycholate (activity is dependent on the presence of primary bile salts such as cholate, taurocholate and taurochenodeoxycholate) [Tocher 1984]; taurocholate (activity is dependent on the presence of primary bile salts such as cholate, taurocholate and taurochenodeoxycholate) [Tocher 1984]; taurocholate (20 mM) [Bogevik 2008]
Specific activity in Oncorhynchus mykiss: 0.000278 µmol/min/mg (crude mid-gut extracts, desalted) [Bogevik 2008]; 0.000305 µmol/min/mg (crude mid-gut extracts) [Bogevik 2008]; 0.000625 µmol/min/mg (crude mid-gut extracts, desalted, in presence of 20 mM taurocholate) [Bogevik 2008]
Source tissue in Oncorhynchus mykiss: cecum [Tocher 1984]; intestine (crude intestine extract, mid-gut, 10-12 h after feeding) [Bogevik 2008]
pH optimum in Oncorhynchus mykiss: 7.4-7.9 [Tocher 1984]
Temperature optimum in Oncorhynchus mykiss: 20 °C [Tocher 1984]
Temperature range in Oncorhynchus mykiss: 3-30 °C (3°C: about 55% of maximal activity, 30°C: about 30% of maximal activity) [Tocher 1984]
Thermal stability in Oncorhynchus mykiss: 20 °C (steep loss of activity above) [Tocher 1984]
Stability in Oncorhynchus mykiss: activity measurable after 4 h at 10°C [Bogevik 2008]
Names used in Oncorhynchus mykiss: wax ester hydrolase [Bogevik 2008]; WEH [Bogevik 2008]

Protein in Salmo salar: studied in [Bogevik 2008]
Substrates and products in Salmo salar: palmityl oleate + H2O -> hexadecanol + oleic acid (4 h, 10°C, in presence or absence of 20 mM bile salt (taurocholate); product: reaction stop with chloroform/methanol/toluene mixture) [Bogevik 2008]
Activators (+) in Salmo salar: taurocholate (20 mM) [Bogevik 2008]
Specific activity in Salmo salar: linearly increasing activity up to 24 h of incubation [Bogevik 2008]; linearly increasing activity with increasing protein concentration up to 200 microgram protein in the assay [Bogevik 2008]; linearly increasing activity with increasing substrate concentration, steep increase up to 125 microM oleic acid [Bogevik 2008]; 0.000072 µmol/min/mg (crude mid-gut extracts, desalted) [Bogevik 2008]; 0.000254 µmol/min/mg (crude mid-gut extracts) [Bogevik 2008]; 0.00063 µmol/min/mg (crude mid-gut extracts, desalted, in presence of 20 mM taurocholate and trypsin inhibitor) [Bogevik 2008]; 0.000665 µmol/min/mg (crude mid-gut extracts, desalted, in presence of 20 mM taurocholate) [Bogevik 2008]
Source tissue in Salmo salar: intestine (crude intestine extract, mid-gut, 10-12 h after feeding) [Bogevik 2008]
Stability in Salmo salar: activity measurable after 4 h at 10°C [Bogevik 2008]
Names used in Salmo salar: wax ester hydrolase [Bogevik 2008]; WEH [Bogevik 2008]

Protein in Pagrus major / Scomber japonicus / Seriola quinqueradiata: studied in [Mankura 1984]
Substrates and products in Pagrus major / Scomber japonicus / Seriola quinqueradiata: cetyl palmitate + H2O -> cetyl alcohol + palmitate [Mankura 1984]
Source tissue in Pagrus major / Scomber japonicus / Seriola quinqueradiata: cecum [Mankura 1984]; intestine [Mankura 1984]; liver [Mankura 1984]

Protein in Limtongozyma cylindracea: studied in [Brahimi-Horn 1989]
Substrates and products in Limtongozyma cylindracea: cetyl palmitate + H2O -> cetyl alcohol + palmitate [Brahimi-Horn 1989]; stearyl laurate + H2O -> octadecanol + lauric acid [Brahimi-Horn 1989]
Activators (+) in Limtongozyma cylindracea: heptane (12.5% heptane required for optimal activity) [Brahimi-Horn 1989]
pH optimum in Limtongozyma cylindracea: 6.5 [Brahimi-Horn 1989]

Protein in Acanthopagrus schlegelii: studied in [Mankura 1984]
Substrates and products in Acanthopagrus schlegelii: cetyl palmitate + H2O -> cetyl alcohol + palmitate [Mankura 1984]
Source tissue in Acanthopagrus schlegelii: cecum [Mankura 1984]; liver [Mankura 1984]

Protein in Paralichthys olivaceus: studied in [Mankura 1984]
Substrates and products in Paralichthys olivaceus: cetyl palmitate + H2O -> cetyl alcohol + palmitate [Mankura 1984]
Source tissue in Paralichthys olivaceus: intestine [Mankura 1984]; liver [Mankura 1984]

Protein in Nibea mitsukurii: studied in [Mankura 1984]
Substrates and products in Nibea mitsukurii: cetyl palmitate + H2O -> cetyl alcohol + palmitate [Mankura 1984]
Source tissue in Nibea mitsukurii: liver [Mankura 1984]

Protein in Pseudopleuronectes herzensteini: studied in [Mankura 1984]
Substrates and products in Pseudopleuronectes herzensteini: cetyl palmitate + H2O -> cetyl alcohol + palmitate [Mankura 1984]

References:
[Kalinowska 1985] Kalinowska, M.; Wojciechowski, Z.A. Characterization of wax-ester hydrolase from roots of white mustard (Sinapis alba L.) seedlings (1985), Acta Biochim. Pol., 32, 263-269.
[Huang 1978] Huang, A.H.C.; Moreau, R.A.; Liu, K.D.F. Development and properties of a wax ester hydrolase in the cotyledons of jojoba seedlings (1978), Plant Physiol., 61, 339-341.
[Moreau 1981] Moreau, R.A.; Huang, A.H.C. Enzymes of wax ester catabolism in jojoba (1981), Methods Enzymol., 71, 804-813.
[Mankura 1984] Mankura, M.; Kayama, M.; Saito, S. Wax ester hydrolysis by lipolytic enzymes in pyloric caeca of various fishes (1984), Bull. Jpn. Soc. Sci. Fish., 50, 2127-2131.
[Tocher 1984] Tocher, D.R.; Sargent, J.R. Studies on triacylglycerol, wax ester and sterol ester hydrolases in intestinal caeca of rainbow trout (Salmo gairdneri) fed diets rich in triacylglycerols and wax esters (1984), Comp. Biochem. Physiol. B, 77, 561-571.
[Brahimi-Horn 1989] Brahimi-Horn, M.C.; Guglielmino, M.L.; Sparrow, L.G. Wax esterase in a commercially available source of lipase from Candida cylindracea (1989), J. Biotechnol., 12, 299-306.
[Bogevik 2008] Bogevik, A.S.; Tocher, D.R.; Waagboe, R.; Olsen, R.E. Triacylglycerol-, wax ester- and sterol ester-hydrolases in midgut of Atlantic salmon (Salmo salar) (2008), Aquac. Nutr., 14, 93-98.